# N,N'-Chitobiosyldiphosphodolichol
KEGG glycan G00002
Also called: (GlcNAc)2 (PP-Dol)1

## Properties
Mass: 406.4 (PP-Dol)
Composition: (GlcNAc)2 (PP-Dol)1

## Reactions
UDP-N-acetyl-D-glucosamine + N-Acetyl-D-glucosaminyldiphosphodolichol <=> UDP + N,N'-Chitobiosyldiphosphodolichol (R05970, EC 2.4.1.141)
GDP-D-mannose + N,N'-Chitobiosyldiphosphodolichol <=> GDP + G00003 (R05972, EC 2.4.1.142)

## Pathways
N-Glycan biosynthesis (map00510)
Metabolic pathways (map01100)

## Modules
N-glycan precursor biosynthesis (M00055)

## Comment
Same as: C04537

## Cross-references
CCSD
:
5719
6175
6765
23307
23312
29333
29581
29582
33645
40850
41794
44423
45112
GlyTouCan:
G05026ZL
JCGGDB:
JCGG-STR008492
